SynGO synapse annotation of Cltb
Organism: Rattus norvegicus
Type: Gene Ontology causal activity model
Rationale: The authors purify synaptic fractions (synaptosomes) from rat brain. They then isolate clathrin-coated vesicles (CCVs) from the synaptic fractions. They demonstrate that the vast majority of CCVs purified in this way are from the presysnapse and contain synaptic vesicles as their major cargo. Western blot reveals the enrichment of clathrin light chain B in these fractions (bottom band in figure 5).. Experimental description: In the abstract, "...purified nerve terminals obtained from rat brain..."

Annotated activities:
1. activity of Cltb [PMID 1325974]
   occurs in: presynaptic endocytic zone membrane (part of brain) [PMID 1325974]

Gene products: Cltb